Reaction: octadecanoyl-CoA (MNXM1104352) + 1,2-Diacyl-sn-glycerol (1,2-di-(11Z)-octadecenoyl, 18:1(11Z)/18:1(11Z)) (MNXM145577) = CoA (MNXM727276) + Triacylglycerol (18:1(11Z)/18:1(11Z)/18:0) (MNXM728141)
Not balanced or not checked.
Compounds:
- octadecanoyl-CoA (MNXM1104352; chebi:57394), C39H66N7O17P3S, charge -4, SMILES CCCCCCCCCCCCCCCCCC(=O)SCCNC(=O)CCNC(=O)[C@H](O)C(C)(C)COP(=O)([O-])OP(=O)([O-])OC[C@H]1O[C@@H](N2C=NC3=C2N=CN=C3N)[C@H](O)[C@@H]1OP(=O)([O-])[O-]
- 1,2-Diacyl-sn-glycerol (1,2-di-(11Z)-octadecenoyl, 18:1(11Z)/18:1(11Z)) (MNXM145577; biggM:12dgr18111Z18111Z)
- CoA (MNXM727276; chebi:57287), C21H32N7O16P3S, charge -4, SMILES CC(C)(COP(=O)([O-])OP(=O)([O-])OC[C@H]1O[C@@H](N2C=NC3=C2N=CN=C3N)[C@H](O)[C@@H]1OP(=O)([O-])[O-])[C@@H](O)C(=O)NCCC(=O)NCCS
- Triacylglycerol (18:1(11Z)/18:1(11Z)/18:0) (MNXM728141; seedM:cpd30582)

The same reaction in each source database:
- ModelSEED: octadecanoyl-CoA + 1,2-Diacyl-sn-glycerol (1,2-di-(11Z)-octadecenoyl, 18:1(11Z)/18:1(11Z)) = CoA + Triacylglycerol (18:1(11Z)/18:1(11Z)/18:0)

Names: acyl-CoA: diacylglycerol acyltransferase (18:0); R_ACOADAGAT18111Z18111Z180

Source identifiers: ModelSEED rxn34818
MetaNetX MNXR180717
